MNXR205731: reaction in the MetaNetX namespace

Reaction: S-adenosyl-L-homocysteine + M7G(5)Pppm6Am (Mrna Containing An N6,2-O-Dimethyladenosine Cap) + H(+) = S-adenosyl-L-methionine + M7G(5)Pppam
Mass and charge balanced.
Compounds:
- S-adenosyl-L-homocysteine (MNXM1102167; chebi:57856), C14H20N6O5S, charge 0, SMILES NC1=NC=NC2=C1N=CN2[C@@H]1O[C@H](CSCC[C@H]([NH3+])C(=O)[O-])[C@@H](O)[C@H]1O
- M7G(5)Pppm6Am (Mrna Containing An N6,2-O-Dimethyladenosine Cap) (MNXM1563809; vmhM:M02436), C33H50N10O29P5*2, charge 1, SMILES [*][C@@H]1O[C@H](COP(=O)(O)O[C@H]2[C@@H](O)[C@H]([*])O[C@@H]2COP(=O)(O)O[C@H]2[C@@H](OC)[C@H](N3C=NC4=C(NC)N=CN=C43)O[C@@H]2COP(=O)(O)OP(=O)(O)OP(=O)(O)OC[C@H]2O[C@@H](N3C=[N+](C)C4=C3N=C(N)NC4=O)[C@H](O)[C@@H]2O)[C@@H](O)[C@H]1O
- H(+) (MNXM1; mnx:PROTON), H, charge 1, SMILES [H+]
- S-adenosyl-L-methionine (MNXM1363767; chebi:59789), C15H23N6O5S, charge 1, SMILES C[S+](CC[C@H]([NH3+])C(=O)[O-])C[C@H]1O[C@@H](N2C=NC3=C2N=CN=C3N)[C@H](O)[C@@H]1O
- M7G(5)Pppam (MNXM1563808; vmhM:M02435), C32H48N10O29P5*2, charge 1, SMILES [*][C@@H]1O[C@H](COP(=O)(O)O[C@H]2[C@@H](O)[C@H]([*])O[C@@H]2COP(=O)(O)O[C@H]2[C@@H](OC)[C@H](N3C=NC4=C(N)N=CN=C43)O[C@@H]2COP(=O)(O)OP(=O)(O)OP(=O)(O)OC[C@H]2O[C@@H](N3C=[N+](C)C4=C3N=C(N)NC4=O)[C@H](O)[C@@H]2O)[C@@H](O)[C@H]1O

The same reaction in each source database:
- VMH HMR_9511: h + S-Adenosyl-L-homocysteine + M7G(5)Pppm6Am (Mrna Containing An N6,2-O-Dimethyladenosine Cap) => S-Adenosyl-L-methionine + M7G(5)Pppam
